(Gal)4 (GlcNAc)6 (Man)3 (Asn)1
KEGG glycan G03926

Properties:
  Mass: 2354.2 (Asn)
  Composition: (Gal)4 (GlcNAc)6 (Man)3 (Asn)1

Cross-references:
  CCSD
  GlyTouCan: G91312MX
  JCGGDB: JCGG-STR020326
